Organism: Staphylococcus aureus (strain MW2)

Sub-pathway: glutaryl-CoA from L-lysine
Step 6 of 6: Dihydrolipoyllysine-residue succinyltransferase component of 2-oxoglutarate dehydrogenase complex, gene odhB (MW1302), UniProt Q8NWR7, EC 2.3.1.61
  N(6)-[(R)-dihydrolipoyl]-L-lysyl-[protein] + succinyl-CoA = N(6)-[(R)-S(8)-succinyldihydrolipoyl]-L-lysyl-[protein] + CoA [RHEA:15213]
  Cofactors: (R)-lipoate

Pathway: L-lysine degradation via saccharopine pathway (amino-acid degradation) in Staphylococcus aureus (strain MW2).
